Candidate Homo sapiens genes, from OCR of the figure and alias matching: CBS, HGF, FTL, FTH1, ATF4, SMAD3, CXCL12, CXCR3, CXCR4, HMGB1

Caption: Ferroptosis-related crosstalk in the tumor microenvironment of PC. Left: Cancer-associated fibroblasts (CAFs), derived from pancreatic stellate cells (PSCs), bone marrow-derived mesenchymal stem cells (BMSCs), and endothelial-to-mesenchymal transition (EndoMT) related cells, represent a major component of the PC stroma. CAFs modulate ferroptosis sensitivity in PC cells through several mechanisms. They enhance cysteine availability via the transsulfuration pathway (CBS/CTH), strengthening antioxidant capacity. Additionally, CAF-derived exosomes deliver miR-3173-5p to suppress ACSL4 expression, thereby limiting iron release and LPO. TGF-β secreted by PC cells activates ATF4 signaling in CAFs, upregulating CBS/CTH transcription and establishing a positive feedback loop that further inhibits ferroptosis. Right: The tumor immune microenvironment in PC is shaped by both tumor-derived and stromal signals. Exosomes from KRASG12D-mutant cells, IL-34 secreted under obesity-related conditions, and DNA damage-driven activation of the cGAS-STING pathway promote M2 macrophage infiltration and polarization, facilitating tumor initiation and progression. Conversely, ferroptosis PC cells release damage-associated molecular patterns (DAMPs), including HMGB1, CRT, and ATP. These signals promote dendritic cell (DC) maturation and antigen presentation, activate cytotoxic CD8⁺ T cells and natural killer (NK) cells, and induce M1 macrophage polarization. The resulting antitumor inflammatory response also enhances CAF phagocytosis. Moreover, CXCL12 secreted by CAFs binds to CXCR4 on myeloid cells, promoting their recruitment and contributing to immune remodeling within the tumor microenvironment
Paper: Ferroptosis in cancer toward molecular insights and clinical translation in pancreatic cancer. Qun Chen, et al. Mol Cancer. 2026;25(NA). PMC12952060, F6
Pathway figure: Ferroptosis-related crosstalk in the tumor microenvironment of PC
